Drug: Technetium Tc 99m depreotide (USP)
KEGG drug D06030

[Properties]
* Formula: C65H93N16O12S2. TcO
* Exact mass: 1468.5612
* Mol weight: 1468.67

[Efficacy]
* Radioactive agent

[Interactions]
* DDI search

[Class]
* Hormonal agent
* DG01588  Somatostatin receptor agonist

[Classification]
* Anatomical Therapeutic Chemical (ATC) classification > V VARIOUS > V09 DIAGNOSTIC RADIOPHARMACEUTICALS > V09I TUMOUR DETECTION > V09IA Technetium (99mTc) compounds > V09IA05 Technetium (99mTc) depreotide
* Drug groups > Hormonal agent > DG01588  Somatostatin receptor agonist
* New drug approvals in the USA [br08319.html] > New molecular entities and new therapeutic biological products
* New drug approvals in the USA, Europe and Japan [br08328.html] > Approval dates by FDA, EMA and PMDA

[Comment]
* Component of Neo tect kit (TN)
* ATC code: V09IA05

[Cross-references]
* CAS: 174900-52-8
* PubChem: 47207688
